TRPC1: innate immunity interactions
Curated in InnateDB. Organism: Homo sapiens.

TRPC1 interacts with ELAVL1 (physical association; TRPC1 rna). anti bait coimmunoprecipitation, epithelial cell, cervical cancer cell line, PMID 19322201